CYYR1
Organism: Homo sapiens
Identifier: Q96J86
Protein name: Cysteine and tyrosine-rich protein 1

Regulation collected from pathway and interaction resources:
1. AR (Androgen receptor) regulates transcription of CYYR1 [HTRIdb; PMID 20610535]
2. E2F4 (Transcription factor E2F4) regulates transcription of CYYR1 [HTRIdb; PMID 17531812]

Intercellular roles and location: intracellular, plasma membrane transmembrane, transmembrane